Exchange and demand reactions in Pseudomonas putida
Subsystem of Puchalka2008 - Genome-scale metabolic network of Pseudomonas putida (iJP815) (BioModels MODEL1507180044), a genome-scale metabolic model of Pseudomonas putida. It holds 67 reactions.

Boundary reactions, extra_organism, leaves the system: L-Histidine; L-Alanine; Fumarate; L-Phenylalanine; 2-Oxoglutarate; D-Glucarate; Succinate; (R)-Lactate; D-Galactarate; L-Lysine; D-Gluconic acid; Putrescine; L-Serine; Betaine; Choline; D-Alanine; L-Cysteine; L-Arginine; Glycerol; L-Isoleucine; Thiosulfate; L-Methionine; Spermidine; L-Leucine; L-Asparagine; 2-Dehydro-D-gluconate; Carbon; L-Ornithine; CO2; 4-Aminobutanoate; beta-Alanine; D-Ribose; Glycolate; Cytosine; Nitrate; D-Galactonate; Uracil; Acetate; (S)-Malate; L-Tyrosine; D-Fructose; L-Glutamine; 1,5-Gluconolactone; L-Threonine; L-Aspartate; L-Proline; Benzoate; Ethanol; (S)-Lactate; Glycine; D-Serine; L-Glutamate; L-Tryptophan; L-Valine; Taurine.

Boundary reactions, cytosol, leaves the system: 1,6-Dihydroxy-cis-2,4-cyclohexadiene-1-carboxylic acid.

Boundary reactions, extra_organism, both ways: Orthophosphate; Biomass; H2O; Sodium; NH4+; D-Glucose; Sulfate; H+; Potassium; Oxygen.

Boundary reactions, cytosol, both ways: Power.